Pathway figure: Intracellular trafficking and cellular requirements for polarization of PIN proteins
Paper: Polar delivery in plants; commonalities and differences to animal epithelial cells. Urszula Kania, et al. Open Biol. 2014 Apr;4(4):140017. PMC4043115, F2
Automatic matches of the figure's words to Homo sapiens gene names (unchecked): VPS45, RAC3

Caption: Intracellular trafficking and cellular requirements for polarization of PIN proteins. Auxin binding to its receptor ABP1 inhibits clathrin-mediated endocytosis (CME) through ROP6/RIC4 signalling. PIN proteins require the DRP1 function for CME. They are internalized to the TGN/EE and then follow the pathway to the RE that is regulated by BEN1 and VPS45/BEN2 ARF-GEFs. Recycling of PIN proteins from the RE to the PM is regulated by a GNOM-dependent mechanism. Control of apical and basal PIN targeting depends on the phosphorylation status of PIN proteins. PIN proteins are directed to the apical domain through phosphorylation by PID/WAG1/WAG2 kinases, whereas they are guided to the basal domain by dephosphorylation by means of PP2A/FyPP1/FyPP3 phosphatases. Basal targeting of PIN cargoes is controlled by GNOM. BFA, brefeldin A.
